Organism: Pseudomonas putida (Arthrobacter siderocapsulatus)

Sub-pathway: L-methionine from L-homocysteine (MetH route)
Step 1 of 1: Methionine synthase, gene metH, UniProt O33465, EC 2.1.1.13
  (6S)-5-methyl-5,6,7,8-tetrahydrofolate + L-homocysteine = (6S)-5,6,7,8-tetrahydrofolate + L-methionine [RHEA:11172]
  Cofactors: methylcob(III)alamin, Zn(2+)
  Function: Catalyzes the transfer of a methyl group from methyl-cobalamin to homocysteine, yielding enzyme-bound cob(I)alamin and methionine. Subsequently, remethylates the cofactor using methyltetrahydrofolate (By similarity).

Pathway: L-methionine biosynthesis via de novo pathway (amino-acid biosynthesis) in Pseudomonas putida (Arthrobacter siderocapsulatus).
